Organism: Polaromonas naphthalenivorans CJ2
Source: RegPrecise 3
Regulator type: Transcription factor
Size: 3 genes in 1 operons
Method: comparative genomics reconstruction; positions are relative to the first gene's start codon

Regulated operons:
- PF00892-COG1167-phzF. Site: GCCGTGTGCTG-(10)-CAATACAGTTT-(15)-AAACTGTATTG-(0)-GTGGTGTGCTG at -197 (score 16.4). Genes: PF00892 (Pnap_0402): Permease of the drug/metabolite transporter (DMT) superfamily; COG1167 (Pnap_0401): Aspartate aminotransferase (AspB-4) (EC 2.6.1.1); phzF (Pnap_0400): Phenazine biosynthesis protein PhzF.

Regulon: Daci_0595 regulon
Biological process: Metabolite transport
Regulator family: GntR/MocR
Regulator locus tag: Pnap_0403
Regulog: Daci_0595 - Comamonadaceae
